An enzyme class
Reactions measured:
- H2O + Xanthine <-> 5-Ureido-4-imidazole carboxylate
- N-Formiminoglycine <-> H2O + 5-Imidazolone
- N-Formimino-L-aspartate <-> H2O + 4-Imidazolone-5-acetate
- H2O + epsilon-Caprolactam <-> 6-Aminohexanoate
- H2O + Hydroxyphenylhydantoin <-> N-Carbamoyl-D-hydroxyphenylglycine
- H2O + Phenylhydantoin <-> N-Carbamoyl-D-phenylglycine
- H2O + Hydantoin <-> Hydantoic acid

EC 3.5.2, In cyclic amides (SABIO-RK enzyme)
Class: Hydrolases > Acting on carbon-nitrogen bonds, other than peptide bonds > In cyclic amides